Automatic matches of the figure's words to Homo sapiens gene names (unchecked): TNF, EZH2, CDH5

Caption: SC alleviated TNFα-induced vascular endothelial barrier dysfunction by inhibiting the TNFR2-ERK1/2-EZH2 signaling pathway in ECs, and therefore reduced TNBC metastasis.
Paper: Scutellarin suppresses triple-negative breast cancer metastasis by inhibiting TNFα-induced vascular endothelial barrier breakdown. Xi-yu Mei, et al. Acta Pharmacol Sin. 2022 Oct;43(10):2666-2677. PMC9525297, F8
Pathway figure: Schematic presentation of  process involved in the inhibitory effect of SC on TNBC metastasis
